MNXR145039: glycogen phosphorylase

Reaction: alpha-D-glucose 1-phosphate (MNXM1364214) = Branching glycogen (MNXM8348) + phosphate (MNXM9)
Not balanced or not checked.
Compounds:
- alpha-D-glucose 1-phosphate (MNXM1364214; chebi:58601), C6H11O9P, charge -2, SMILES O=P([O-])([O-])O[C@H]1O[C@H](CO)[C@@H](O)[C@H](O)[C@H]1O
- Branching glycogen (MNXM8348; biggM:bglycogen), C24H42O21, charge 0, SMILES OCC1OC(OCC2OC(OC3C(CO)OC(O)C(O)C3O)C(O)C(O)C2OC2OC(CO)C(O)C(O)C2O)C(O)C(O)C1O
- phosphate (MNXM9; chebi:43474), HO4P, charge -2, SMILES [H]OP(=O)([O-])[O-]
EC numbers: 2.4.1.1 (glycogen phosphorylase)

The same reaction in each source database:
- ModelSEED rxn08611 (glycogen phosphorylase): Phosphate + branching glycogen = Glucose-1-phosphate
